Reaction: Adenosyl cobinamide phosphate + MjCobY-GTP complex <-> MjCobY-GTP-AdoCbi-P complex (SABIO-RK)